Sytl4 (MGI:MGI:1351606)
GO-CAM causal activity model. Organism: Mus musculus.

Annotated activities:
- Sytl4 acts causally upstream of or within negative regulation of insulin secretion [mutant phenotype: PMID 16890542]
- Sytl4 acts causally upstream of or within exocytosis [direct assay: PMID 12590134]
- Sytl4 has phospholipid binding [direct assay: PMID 10497219]
- Sytl4 has protein binding [physical interaction: PMID 12590134]
- Sytl4 has protein binding; input Rab27a [physical interaction: PMID 12590134]
- Sytl4 has protein binding; input Stxbp1 [physical interaction: PMID 12590134]
- Sytl4 has protein binding; input Rab8a [physical interaction: PMID 12590134]
Other statements:
- Sytl4 (located in secretory granule) [direct assay: PMID 10497219]